MNXR180831: phospholipid: diacylglycerol acyltransferase (16:0)

Reaction: 1-octadec-9-enoyl-sn-glycerol 3-phosphate + Triacylglycerol (18:1(9Z)/18:1(9Z)/16:0) = 1,2-Diacyl-sn-glycerol (1,2-di-(9Z)-octadecenoyl, 18:1(9Z)/18:1(9Z)) + 1-(9Z)-octadecenoyl,2-hexadecanoyl-sn-glycerol 3-phosphate
Not balanced or not checked.
Compounds:
- 1-octadec-9-enoyl-sn-glycerol 3-phosphate (MNXM145555; biggM:1odec9eg3p)
- Triacylglycerol (18:1(9Z)/18:1(9Z)/16:0) (MNXM728558; seedM:cpd30599)
- 1,2-Diacyl-sn-glycerol (1,2-di-(9Z)-octadecenoyl, 18:1(9Z)/18:1(9Z)) (MNXM145565; biggM:12dgr1819Z1819Z)
- 1-(9Z)-octadecenoyl,2-hexadecanoyl-sn-glycerol 3-phosphate (MNXM145698; biggM:pa1819Z160)

The same reaction in each source database:
- ModelSEED rxn35076 (phospholipid: diacylglycerol acyltransferase (16:0); R_PLDAGAT1819Z1819Z1602): 1,2-Diacyl-sn-glycerol (1,2-di-(9Z)-octadecenoyl, 18:1(9Z)/18:1(9Z)) + 1-(9Z)-octadecenoyl,2-hexadecanoyl-sn-glycerol 3-phosphate = 1-octadec-9-enoyl-sn-glycerol 3-phosphate + Triacylglycerol (18:1(9Z)/18:1(9Z)/16:0)
